Left side:
- (5Z,8Z,11Z,14Z)-eicosatetraenoate [arachidonate]: CHEBI:32395; formula C20H31O2, charge -1; SMILES CCCCC/C=C\C/C=C\C/C=C\C/C=C\CCCC(=O)[O-]
- reduced [NADPH--hemoprotein reductase]: GENERIC:11964; reactive part FMNH2 (CHEBI:57618)
- O2 [dioxygen]: CHEBI:15379; formula O2, charge 0; SMILES O=O
Right side:
- (14S,15R)-epoxy-(5Z,8Z,11Z)-eicosatrienoate [(14S,15R)-EET(1−)]: CHEBI:131964; formula C20H31O3, charge -1; SMILES CCCCC[C@H]1O[C@H]1C/C=C\C/C=C\C/C=C\CCCC(=O)[O-]
- oxidized [NADPH--hemoprotein reductase]: GENERIC:11965; reactive part FMN (CHEBI:58210)
- H2O [water]: CHEBI:15377; formula H2O, charge 0; SMILES O
- H(+) [hydron]: CHEBI:15378; formula H, charge 1; SMILES [H+]
Reaction SMILES (left to right): CCCCC/C=C\C/C=C\C/C=C\C/C=C\CCCC(=O)[O-].CC1=C(C)C=C2C(=C1)NC1=C(NC(=O)NC1=O)N2C[C@H](O)[C@H](O)[C@H](O)COP(=O)([O-])[O-].O=O>>CCCCC[C@H]1O[C@H]1C/C=C\C/C=C\C/C=C\CCCC(=O)[O-].CC1=C(C)C=C2C(=C1)/N=C1/C(=O)[N-]C(=O)N=C1N2C[C@H](O)[C@H](O)[C@H](O)COP(=O)([O-])[O-].[H]O[H].[H+]
Status: approved, chemically balanced.

Enzymes curated in Swiss-Prot (36 proteins, 17 organisms):
- Homo sapiens (Human): CYP1A1, Cytochrome P450 1A1 (P04798; physiological direction left-to-right; experimental; PMID:19965576); CYP1A2, Cytochrome P450 1A2 (P05177; physiological direction left-to-right; experimental; PMID:19965576); CYP3A4, Cytochrome P450 3A4 (P08684; physiological direction left-to-right; experimental; PMID:19965576); CYP2C8, Cytochrome P450 2C8 (P10632; physiological direction left-to-right; experimental; PMID:19965576, PMID:7574697); CYP2D6, Cytochrome P450 2D6 (P10635; physiological direction left-to-right; experimental; PMID:19965576, PMID:20972997); CYP2C9, Cytochrome P450 2C9 (P11712; physiological direction left-to-right; experimental; PMID:19965576, PMID:7574697); CYP2J2, Cytochrome P450 2J2 (P51589; physiological direction left-to-right; experimental; PMID:19965576, PMID:8631948); CYP4Z1, Cytochrome P450 4Z1 (Q86W10; physiological direction left-to-right; experimental; PMID:29018033)
- Mus musculus (Mouse): Cyp1a1, Cytochrome P450 1A1 (P00184; physiological direction left-to-right; by similarity); Cyp1a2, Cytochrome P450 1A2 (P00186; physiological direction left-to-right; by similarity); Cyp2c40, Cytochrome P450 2C40 (P56657; physiological direction left-to-right; experimental; PMID:10908295)
- Rattus norvegicus (Rat): Cyp1a2, Cytochrome P450 1A2 (P04799; physiological direction left-to-right; by similarity); Cyp2c11, Cytochrome P450 2C11 (P08683; physiological direction left-to-right; experimental; PMID:10491410); Cyp2c23, Cytochrome P450 2C23 (P24470; physiological direction left-to-right; experimental; PMID:10491410); Cyp1b1, Cytochrome P450 1B1 (Q64678; physiological direction left-to-right; experimental; PMID:20972997)
- Balaenoptera acutorostrata (Common minke whale) (Balaena rostrata): CYP1A2, Cytochrome P450 1A2 (Q3LFT9; physiological direction left-to-right; by similarity); CYP1A1, Cytochrome P450 1A1 (Q3LFU0; physiological direction left-to-right; by similarity)
- Callithrix jacchus (White-tufted-ear marmoset) (Simia Jacchus): CYP1A2, Cytochrome P450 1A2 (O77810; physiological direction left-to-right; by similarity)
- Canis lupus familiaris (Dog) (Canis familiaris): CYP1A1, Cytochrome P450 1A1 (P56590; physiological direction left-to-right; by similarity); CYP1A2, Cytochrome P450 1A2 (P56592; physiological direction left-to-right; by similarity)
- Cavia porcellus (Guinea pig): CYP1A1, Cytochrome P450 1A1 (Q06367; physiological direction left-to-right; by similarity); CYP1A2, Cytochrome P450 1A2 (Q64391; physiological direction left-to-right; by similarity)
- Felis catus (Cat) (Felis silvestris catus): CYP1A2, Cytochrome P450 1A2 (Q5KQT6; physiological direction left-to-right; by similarity); CYP1A1, Cytochrome P450 1A1 (Q5KQT7; physiological direction left-to-right; by similarity)
- Macaca fascicularis (Crab-eating macaque) (Cynomolgus monkey): CYP1A2, Cytochrome P450 1A2 (O77809; physiological direction left-to-right; by similarity); CYP1A1, Cytochrome P450 1A1 (P33616; physiological direction left-to-right; by similarity)
- Macaca fuscata fuscata (Japanese macaque): CYP1A2, Cytochrome P450 1A2 (Q4H4C3; physiological direction left-to-right; by similarity)
- Macaca mulatta (Rhesus macaque): CYP1A1, Cytochrome P450 1A1 (Q6GUR1; physiological direction left-to-right; by similarity)
- Mesocricetus auratus (Golden hamster): CYP1A2, Cytochrome P450 1A2 (P24453; physiological direction left-to-right; by similarity); CYP1A1, Cytochrome P450 1A1 (Q00557; physiological direction left-to-right; by similarity)
- Oryctolagus cuniculus (Rabbit): CYP1A2, Cytochrome P450 1A2 (P00187; physiological direction left-to-right; by similarity); CYP1A1, Cytochrome P450 1A1 (P05176; physiological direction left-to-right; by similarity)
- Ovis aries (Sheep): CYP1A1, Cytochrome P450 1A1 (P56591; physiological direction left-to-right; by similarity)
- Pan paniscus (Pygmy chimpanzee) (Bonobo): CYP2D6, Cytochrome P450 2D6 (Q2XNC9; physiological direction left-to-right; by similarity)
- Pan troglodytes (Chimpanzee): CYP2D6, Cytochrome P450 2D6 (Q2XNC8; physiological direction left-to-right; by similarity)
- Pongo abelii (Sumatran orangutan) (Pongo pygmaeus abelii): CYP1A2, Cytochrome P450 1A2 (Q5RBQ1; physiological direction left-to-right; by similarity)

Literature: PMID:29018033, PMID:19965576, PMID:20972997, PMID:8631948, PMID:10908295, PMID:10491410, PMID:7574697

These participants make up RHEA:49856: (5Z,8Z,11Z,14Z)-eicosatetraenoate + reduced [NADPH--hemoprotein reductase] + O2 = (14S,15R)-epoxy-(5Z,8Z,11Z)-eicosatrienoate + oxidized [NADPH--hemoprotein reductase] + H2O + H(+)
Gene Ontology function: GO:0008404 arachidonate 14,15-epoxygenase activity
Specific form of: (5Z,8Z,11Z,14Z)-eicosatetraenoate + reduced [NADPH--hemoprotein reductase] + O2 = 14,15-epoxy-(5Z,8Z,11Z)-eicosatrienoate + oxidized [NADPH--hemoprotein reductase] + H2O + H(+) (RHEA:51472)
